RHEA:71415: 3,3',5-triiodo-L-thyronine(out) + L-phenylalanine(in) = 3,3',5-triiodo-L-thyronine(in) + L-phenylalanine(out)

Participants:
- 3,3',5-triiodo-L-thyronine [3,3',5-triiodo-L-thyronine zwitterion] (outside): CHEBI:533015; formula C15H12I3NO4, charge 0; SMILES [NH3+][C@@H](Cc1cc(I)c(Oc2ccc(O)c(I)c2)c(I)c1)C(=O)[O-]
- L-phenylalanine [L-phenylalanine zwitterion] (inside): CHEBI:58095; formula C9H11NO2, charge 0; SMILES [NH3+][C@@H](Cc1ccccc1)C(=O)[O-]
- 3,3',5-triiodo-L-thyronine [3,3',5-triiodo-L-thyronine zwitterion] (inside): CHEBI:533015; formula C15H12I3NO4, charge 0; SMILES [NH3+][C@@H](Cc1cc(I)c(Oc2ccc(O)c(I)c2)c(I)c1)C(=O)[O-]
- L-phenylalanine [L-phenylalanine zwitterion] (outside): CHEBI:58095; formula C9H11NO2, charge 0; SMILES [NH3+][C@@H](Cc1ccccc1)C(=O)[O-]
Reaction SMILES (left to right): [NH3+][C@@H](CC1=CC(I)=C(OC2=CC(I)=C(O)C=C2)C(I)=C1)C(=O)[O-].[NH3+][C@@H](CC1=CC=CC=C1)C(=O)[O-]>>[NH3+][C@@H](CC1=CC(I)=C(OC2=CC(I)=C(O)C=C2)C(I)=C1)C(=O)[O-].[NH3+][C@@H](CC1=CC=CC=C1)C(=O)[O-]
Status: approved, transport across a membrane, chemically balanced.
Specific form of: an aromatic L-alpha-amino acid(in) + 3,3',5-triiodo-L-thyronine(out) = an aromatic L-alpha-amino acid(out) + 3,3',5-triiodo-L-thyronine(in) (RHEA:71423)

Literature: PMID:1731770
